Pathway figure: ATX-LPAR2-AKT axis in colon cancer radioresistance
Paper: Inhibition of autotaxin sensitizes colon cancer to radiation by suppressing LPAR2-AKT survival signaling. Yingnan Zhang, et al. BMC Gastroenterol. 2026;26(NA). PMC12849432, F6
Automatic matches of the figure's words to Homo sapiens gene names (unchecked): PCSK7, ENPP2, SMG1, DMBX1, LPAR2, LPA

Caption: Proposed mechanism of ATX-LPAR2-AKT axis in colon cancer radioresistance. RT upregulates ATX expression and secretion in colon cancer cells, leading to increased LPA production. LPA activates the LPAR2, triggering AKT phosphorylation and promoting cell proliferation. Pharmacological inhibition of ATX (via HA130) or LPAR2 (via H2L5186303) blocks this pathway, enhancing radiosensitivity by suppressing AKT activation and increasing apoptosis
